1,2-dibromo-3-chloropropane
Rattus norvegicus, Comparative Toxicogenomics Database, MeSH C007318

1,2-dibromo-3-chloropropane results in increased expression of protein:
- Fshb, Lhb (PMID 3228205)

1,2-dibromo-3-chloropropane affects the expression of mRNA:
- Fshr (PMID 9571776)

1,2-dibromo-3-chloropropane results in decreased expression of mRNA:
- Lhb (PMID 9571776)

Effects on cell and tissue processes:
- 1,2-dibromo-3-chloropropane results in increased cell death, in Leydig Cells (PMID 9571776)
- 1,2-dibromo-3-chloropropane results in decreased cell differentiation, in Testis, Spermatogonia (PMID 14514963)
- 1,2-dibromo-3-chloropropane results in decreased cell population proliferation, in Leydig Cells (PMID 9571776)
- 1,2-dibromo-3-chloropropane results in decreased spermatogenesis, in Testis (PMID 14514963)
- Leuprolide inhibits the reaction [1,2-dibromo-3-chloropropane results in decreased spermatogenesis], in Testis (PMID 14514963)
